Biosynthesis of type II polyketide products (KEGG pathway; reactions matched in BKMS-react)

1. FMNH2 + NAD+ = FMN + NADH + H+
   enzyme: phenol 2-monooxygenase (NADPH) (EC 1.14.13.7); rubredoxin-NAD(P)+ reductase (EC 1.18.1.4);  (EC 1.5.1); flavin reductase (NADPH) (EC 1.5.1.30) [Homo sapiens BLVRB; Mus musculus Blvrb]; flavin reductase (NADH) (EC 1.5.1.36); FAD reductase (NADH) (EC 1.5.1.37); FMN reductase (NADPH) (EC 1.5.1.38) [Saccharomyces cerevisiae S288C ARO2; Escherichia coli K-12 ssuE; Bacillus subtilis subsp. subtilis str. 168 nfrA1]; FMN reductase [NAD(P)H] (EC 1.5.1.39) [Saccharomyces cerevisiae S288C LOT6; Bacillus subtilis subsp. subtilis str. 168 nfrA2]; riboflavin reductase [NAD(P)H] (EC 1.5.1.41) [Escherichia coli K-12 fre]; FMN reductase (NADH) (EC 1.5.1.42) [Escherichia coli K-12 rutF]
   note: see R05706 (NADPH); natural substrates
   ids: KEGG R05705; MetaCyc FMNREDUCT-RXN_WOP,RXN-9510; SABIO-RK 5301; BRENDA BR36899_WOP
2. Anhydrotetracycline + Oxygen + NADPH + H+ <=> 5a,11a-Dehydrotetracycline + NADP+ + H2O
   enzyme: 5a,11a-dehydrotetracycline 5-monooxygenase (EC 1.14.13.234); anhydrotetracycline 6-monooxygenase (EC 1.14.13.38)
   note: natural substrates
   ids: KEGG R04060; MetaCyc ANHYDROTETRACYCLINE-MONOOXYGENASE-RXN; BRENDA BR40419,BS462256
3. 13-Dihydrocarminomycin + NADPH + H+ + Oxygen <=> Carminomycin + NADP+ + 2 H2O
   enzyme: 13-deoxydaunorubicin hydroxylase (EC 1.14.13.181)
   note: natural substrates
   ids: KEGG R06692; MetaCyc RXN-16479; BRENDA BS421771
4. 12-Deoxyaklanonic acid + Oxygen <=> Aklanonate + H2O
   enzyme:  (EC 1.13.12)
   note: monooxygenase, aknX, dnr/dauG; natural substrates
   ids: KEGG R06679; MetaCyc RXN-14854
5. Dihydrokalafungin dihydroquinone form + Reduced FMN + Oxygen <=> DHKred-OH + FMN + H2O
   enzyme:  (EC 1.14.14)
   note: ActVI-ORF1 catalyzes the reduction of |FRAME: CPD1A0-6104| at C-3 via two active amino acids, Glu141 and His129, and NAD(P)H to yield a secondary alcohol |CITS: [7929165]||CITS: [10091691]||CITS: [10805574]||CITS: [15498668]|. It was also discovered that the likely substrate for ActVI-ORF1 is the β-keto acid form of the bicyclic intermediate, thus indicating that the ACP is released prior to this reaction |CITS: [15645472]|.; natural substrates
   ids: KEGG R09313; MetaCyc RXN-18115
6. 6-Deoxydihydrokalafungin + Oxygen <=> Dihydrokalafungin + H2O
   enzyme: no enzyme assigned
   note: cofactor-independent monooxygenase, actVA-orf6; natural substrates
   ids: KEGG R06696
7. 6-Methylpretetramide + 2 NADPH + 2 H+ + 2 Oxygen <=> 4-Keto-anhydrotetracycline + 2 NADP+ + 2 H2O
   enzyme: 6-methylpretetramide 4-monooxygenase (EC 1.14.13.232); 4-hydroxy-6-methylpretetramide 12a-monooxygenase (EC 1.14.13.233)
   note: two-step reaction (see R05463+R05462)   bifunctional enzyme, OxyL; natural substrates
   ids: KEGG R09190
8. 6-Deoxydihydrokalafungin + Reduced FMN + Oxygen <=> Dihydrokalafungin + FMN + H2O
   enzyme:  (EC 1.14.14)
   note: C6 oxygenation, FMN-dependent monooxygenase; natural substrates
   ids: KEGG R09314
9. 15-Demethoxy-epsilon-rhodomycin + Oxygen + 2 Glutathione <=> beta-Rhodomycin + CO2 + H2O + Glutathione disulfide
   enzyme: no enzyme assigned
   note: SAM dependent hydroxylase, rdmB; natural substrates
   ids: KEGG R09338
10. Premithramycin B + NADPH + H+ + Oxygen <=> Mithramycin DK + NADP+ + CO2
   enzyme:  (EC 1.14.13)
   note: Baeyer-Villiger monooxygenase; natural substrates
   ids: KEGG R09353
11. aklavinone + NADPH + H+ + O2 = epsilon-rhodomycinone + NADP+ + H2O
   enzyme: aklavinone 12-hydroxylase (EC 1.14.13.180)
   note: natural substrates
   ids: KEGG R06683; MetaCyc RXN-14824; BRENDA BR50586
12. aklavinone + NADP+ = aklaviketone + NADPH + H+
   enzyme: aklaviketone reductase (EC 1.1.1.362)
   note: natural substrates
   ids: KEGG R06682; MetaCyc RXN-14818; BRENDA BR50595
13. dTDP-beta-L-rhodosamine + aklavinone = dTDP + aclacinomycin T
   enzyme: aklavinone 7-L-rhodosaminyltransferase (EC 2.4.1.326)
   note: natural substrates
   ids: KEGG R09331; MetaCyc RXN-14853; BRENDA BR51043
14. S-adenosyl-L-methionine + carminomycin = S-adenosyl-L-homocysteine + daunorubicin
   enzyme: carminomycin 4-O-methyltransferase (EC 2.1.1.292)
   note: natural substrates
   ids: KEGG R06693; MetaCyc RXN-14828; BRENDA BR50635
15. S-adenosyl-L-methionine + aklanonate = S-adenosyl-L-homocysteine + methyl aklanonate
   enzyme: aklanonic acid methyltransferase (EC 2.1.1.288)
   note: natural substrates
   ids: KEGG R06680; MetaCyc RXN-14831; BRENDA BR50636
16. S-adenosyl-L-methionine + 4-amino-4-de(dimethylamino)anhydrotetracycline = S-adenosyl-L-homocysteine + 4-methylamino-4-de(dimethylamino)anhydrotetracycline
   enzyme: 4-amino-anhydrotetracycline N4-methyltransferase (EC 2.1.1.335)
   note: natural substrates
   ids: KEGG R09191; MetaCyc RXN-17977; BRENDA BR51855
17. S-adenosyl-L-methionine + 13-deoxycarminomycin = S-adenosyl-L-homocysteine + 13-deoxydaunorubicin
   enzyme: carminomycin 4-O-methyltransferase (EC 2.1.1.292)
   note: natural substrates
   ids: KEGG R06687; MetaCyc RXN-14826; BRENDA BS424026
18. Premithramycin A3' + S-Adenosyl-L-methionine <=> Premithramycin A3 + S-Adenosyl-L-homocysteine
   enzyme: no enzyme assigned;  (EC 2.1.1)
   note: C-methyltransferase, mtmMII; natural substrates
   ids: KEGG R06719; MetaCyc RXN-13378; SABIO-RK 6294
19. S-Adenosyl-L-methionine + Tetracenomycin B3 <=> S-Adenosyl-L-homocysteine + Tetracenomycin B2
   enzyme:  (EC 2.1.1)
   note: natural substrates
   ids: KEGG R06713; MetaCyc RXN-15408
20. Tetracenomycin E + S-Adenosyl-L-methionine <=> Tetracenomycin A2 + S-Adenosyl-L-homocysteine
   enzyme:  (EC 2.1.1)
   note: O-methyltransferase, tcmP; natural substrates
   ids: KEGG R06703; MetaCyc RXN-15436
21. S-Adenosyl-L-methionine + Pretetramid <=> S-Adenosyl-L-homocysteine + 6-Methylpretetramide
   enzyme:  (EC 2.1.1);  (EC 2.1.1.M31)
   note: natural substrates
   ids: KEGG R09189; MetaCyc RXN-17982
22. Nogalonate + S-Adenosyl-L-methionine <=> Methyl nogalonate + S-Adenosyl-L-homocysteine
   enzyme:  (EC 2.1.1)
   note: methyltransferase, snoaC; natural substrates
   ids: KEGG R06675
23. 4-Demethylpremithramycinone + S-Adenosyl-L-methionine <=> Premithramycinone + S-Adenosyl-L-homocysteine
   enzyme:  (EC 2.1.1)
   note: O-methyltransferase, mtmMI; natural substrates
   ids: KEGG R06715
24. dTDP-2-deoxy-beta-L-fucose + aclacinomycin T = dTDP + aclacinomycin S
   enzyme: aclacinomycin-T 2-deoxy-L-fucose transferase (EC 2.4.1.327)
   note: natural substrates
   ids: KEGG R09332; MetaCyc RXN-14852; SABIO-RK 14528; BRENDA BR51044,BS430146
25. tetracycline + oxidized coenzyme F420 = 5a,11a-dehydrotetracycline + reduced coenzyme F420
   enzyme: 5a,11a-dehydrotetracycline reductase (EC 1.3.98.4)
   note: natural substrates, generic, protein
   ids: KEGG R05459; MetaCyc RXN-17988; BRENDA BR51789
26. daunomycin + NADPH + H+ + O2 = doxorubicin + NADP+ + H2O
   enzyme: 13-deoxydaunorubicin hydroxylase (EC 1.14.13.181)
   note: natural substrates
   ids: KEGG R06690; MetaCyc RXN-14855; BRENDA BS421946
27. nogalonic acid methyl ester = auraviketone
   enzyme: aklanonic acid methyl ester cyclase (EC 5.5.1.23); nogalonic acid methyl ester cyclase (EC 5.5.1.B6)
   note: cyclase, aknH (acmA); natural substrates
   ids: KEGG R06676; MetaCyc RXN-14876; BRENDA BS431080
28. Premithramycinone + dTDP-D-olivose <=> Premithramycin A1 + dTDP
   enzyme:  (EC 2.4.1)
   note: glycosyltransferase, mtmGIV mtmTI mtmTII; natural substrates
   ids: KEGG R06716; MetaCyc RXN-13375
29. Premithramycin A3 + dTDP-D-olivose <=> 3A-Deolivosylpremithramycin B + dTDP
   enzyme:  (EC 2.4.1)
   note: natural substrates
   ids: KEGG R09351; MetaCyc RXN-13380
30. 3A-Deolivosylpremithramycin B + dTDP-D-olivose <=> Premithramycin B + dTDP
   enzyme:  (EC 2.4.1)
   note: natural substrates
   ids: KEGG R09352; MetaCyc RXN-13381
31. 100-1 + dTDP-D-olivose <=> Urdamycin B + dTDP
   enzyme:  (EC 2.4.1)
   note: glycosyltransferase, UrdGT1b; natural substrates
   ids: KEGG R06660
32. 104-2 + dTDP-beta-L-rhodinose + dTDP-D-olivose <=> 124-1 + 2 dTDP
   enzyme: no enzyme assigned
   note: multi-step reaction   glycosyltransferase, UrdGT1c+UrdGT1b; natural substrates, multi-step reaction
   ids: KEGG R06662
33. Urdamycinone F + 2 dTDP-beta-L-rhodinose + dTDP-D-olivose <=> Urdamycin F + 3 dTDP
   enzyme: no enzyme assigned
   note: multi-step reaction   glycosyltransferase, UrdGT1a+UrdGT1c+UrdGT1b; natural substrates, multi-step reaction
   ids: KEGG R06664
34. Urdamycin G + dTDP-D-olivose <=> Urdamycin A + dTDP
   enzyme:  (EC 2.4.1)
   note: glycosyltransferase, UrdGT1b; natural substrates
   ids: KEGG R06668
35. UWM6 + dTDP-D-olivose <=> C1'-C9-Glycosylated UWM6 + dTDP
   enzyme:  (EC 2.4.1)
   note: glycosyltransferase, UrdGT2; natural substrates
   ids: KEGG R09345
36. Premithramycin A1 + dTDP-D-oliose <=> Premithramycin A2' + dTDP
   enzyme:  (EC 2.4.1)
   note: glycosyltransferase, mtmGIII; natural substrates
   ids: KEGG R06717; MetaCyc RXN-13376
37. Premithramycin A2' + dTDP-D-mycarose <=> Premithramycin A3' + dTDP
   enzyme:  (EC 2.4.1); no enzyme assigned
   note: glycosyltransferase, mtmGIV and D-mycarose 3-C-methyltransferase; natural substrates
   ids: KEGG R06718; MetaCyc RXN-13377
38. epsilon-Rhodomycinone + dTDP-beta-L-daunosamine <=> Rhodomycin D + dTDP
   enzyme:  (EC 2.4.1)
   note: glycosyltransferase, dnrS+ dnrQ; natural substrates
   ids: KEGG R06684; MetaCyc RXN-14825
39. Oxytetracycline + Coenzyme F420 <=> 5a,11a-Dehydrooxytetracycline + Reduced coenzyme F420
   enzyme: 5a,11a-dehydrotetracycline reductase (EC 1.3.98.4)
   note: natural substrates, generic, protein
   ids: KEGG R09192; MetaCyc RXN-17975
40. Tetrangomycin <=> Tetrangulol + H2O
   enzyme:  (EC SPONTANEOUS)
   note: spontaneous dehydration and aromatization; natural substrates
   ids: KEGG R06650
41. Tetrangomycin <=> Rabelomycin
   enzyme: no enzyme assigned
   note: bifunctional oxygenase-reductase, lndM2; natural substrates
   ids: KEGG R06656
42. Urdamycinone B + dTDP-beta-L-rhodinose <=> 100-1 + dTDP
   enzyme: no enzyme assigned
   note: glycosyltransferase, UrdGT1c; natural substrates
   ids: KEGG R06659
43. Urdamycinone B <=> 104-2
   enzyme: no enzyme assigned
   note: natural substrates
   ids: KEGG R06661
44. Aquayamycin + dTDP-beta-L-rhodinose <=> 100-2 + dTDP
   enzyme: no enzyme assigned
   note: glycosyltransferase, UrdGT1a; natural substrates
   ids: KEGG R06666
45. 100-2 + dTDP-beta-L-rhodinose <=> Urdamycin G + dTDP
   enzyme: no enzyme assigned
   note: glycosyltransferase, UrdGT1c; natural substrates
   ids: KEGG R06667
46. Urdamycinone F <=> Aquayamycin + H2O
   enzyme: no enzyme assigned
   note: natural substrates
   ids: KEGG R06665
47. Nonaketamide monocyclic intermediate <=> Nonaketamide tricyclic intermediate
   enzyme: no enzyme assigned
   note: cyclase, OxyN; natural substrates, generic
   ids: KEGG R09188
48. 7,9,12-Octaketide intermediate 3 <=> Octaketide bicyclic intermediate + H2O
   enzyme:  (EC 4)
   note: cyclase, actIV; natural substrates, generic
   ids: KEGG R09305
49. 7,9,12-Decaketide intermediate 3 <=> Deoxynogalonate
   enzyme: no enzyme assigned
   note: cyclase, snoaM; natural substrates, generic
   ids: KEGG R09325
50. 7,9,12-Decaketide intermediate 3 <=> UWM6
   enzyme: no enzyme assigned
   note: cyclase; natural substrates, generic
   ids: KEGG R09340
51. 7,9,12-Decaketide intermediate 6 <=> 12-Deoxyaklanonic acid
   enzyme: no enzyme assigned
   note: cyclase, dpsY, aknW; natural substrates, generic
   ids: KEGG R09326
52. 2,3-Dehydro-UWM6 + L-Isoleucine <=> Jadomycin A + CO2 + H2O
   enzyme: no enzyme assigned
   note: multi-step reaction, JadFHG + JadK   incomplete reaction; natural substrates, multi-step reaction
   ids: KEGG R09344
53. 7,12-Decaketide intermediate 1 <=> Decaketide tricyclic intermediate
   enzyme: no enzyme assigned
   note: cyclase, mtmY; natural substrates, generic
   ids: KEGG R09350
54. 9,14-Decaketide intermediate 1 <=> Tetracenomycin F2 + Acyl-carrier protein
   enzyme: no enzyme assigned
   note: natural substrates, generic, protein
   ids: KEGG R09355
55. 5a,11a-dehydrotetracycline + NADPH + H+ + O2 = 5a,11a-dehydrooxytetracycline + NADP+ + H2O
   enzyme: 5a,11a-dehydrotetracycline 5-monooxygenase (EC 1.14.13.234)
   note: natural substrates
   ids: KEGG R09198; MetaCyc RXN-17976; BRENDA BR51809
56. Dihydrokalafungin <=> Medermycin
   enzyme: no enzyme assigned
   note: natural substrates
   ids: KEGG R06698
57. Dihydrokalafungin + NADH + H+ <=> Dihydrokalafungin dihydroquinone form + NAD+
   enzyme: no enzyme assigned
   note: natural substrates
   ids: KEGG R09312
58. 4-Keto-anhydrotetracycline <=> 4-Amino-anhydrotetracycline
   enzyme: no enzyme assigned
   note: aminotransferase, OxyQ; natural substrates
   ids: KEGG R09197
59. Mithramycin DK <=> Mithramycin
   enzyme: no enzyme assigned
   note: ketoreductase, mtmW; natural substrates
   ids: KEGG R09354
60. epsilon-Rhodomycinone <=> epsilon-Rhodomycin T
   enzyme: no enzyme assigned
   note: glycosyltransferase, rdmH, rhoG; natural substrates
   ids: KEGG R09336
61. aklaviketone = methyl aklanonate
   enzyme: aklanonic acid methyl ester cyclase (EC 5.5.1.23)
   note: natural substrates
   ids: KEGG R06681; MetaCyc RXN-14844; BRENDA BR50726
62. Daunorubicin <=> (13S)-13-Dihydrodaunorubicin
   enzyme: no enzyme assigned
   note: Daunorubicin C-13 ketoreductase, dnrU; natural substrates
   ids: KEGG R06694
63. 13-deoxydaunorubicin + NADPH + H+ + O2 = 13-dihydrodaunorubicin + NADP+ + H2O
   enzyme: 13-deoxydaunorubicin hydroxylase (EC 1.14.13.181)
   note: natural substrates
   ids: KEGG R06688; MetaCyc RXN-14829; BRENDA BR50584
64. tetracenomycin A2 + 2 O2 + 2 NADPH + 2 H+ = tetracenomycin C + 2 NADP+ + H2O
   enzyme: tetracenomycin A2 monooxygenase-dioxygenase (EC 1.14.13.200)
   note: It has been shown that the 4- and 12a-OH groups of the product are derived from two separate dioxygen molecules, while the 4a-OH group is derived from a water molecule |CITS: [11009387]|. Thus water is both used as a substrate and formed from molecular oxygen during catalysis.; natural substrates
   ids: KEGG R06704; MetaCyc RXN-15434; BRENDA BR51077
65. Tetracenomycin A2 <=> Tetracenomycin X
   enzyme: no enzyme assigned
   note: natural substrates
   ids: KEGG R06714
66. 6-methylpretetramide + NADPH + H+ + O2 = 4-hydroxy-6-methylpretetramide + NADP+ + H2O
   enzyme: 6-methylpretetramide 4-monooxygenase (EC 1.14.13.232)
   note: subsequently R05462; natural substrates
   ids: KEGG R05463; MetaCyc RXN-17981; BRENDA BR51807
67. Methyl nogalonate <=> Nogalaviketone
   enzyme: nogalonic acid methyl ester cyclase (EC 5.5.1.26)
   note: natural substrates
   ids: KEGG R09328; MetaCyc RXN-16288; BRENDA BR51253
68. Methyl nogalonate <=> Dihydro-NAME
   enzyme: no enzyme assigned
   note: ketoreductase; natural substrates
   ids: KEGG R06678
69. Aclacinomycin S <=> Aclacinomycin N
   enzyme: no enzyme assigned
   note: natural substrates
   ids: KEGG R09333
70. Auraviketone + NADPH + H+ <=> Auramycinone + NADP+
   enzyme: aklaviketone reductase (EC 1.1.1.362)
   note: natural substrates
   ids: KEGG R06677
71. Rhodomycin D + H2O <=> 10-Carboxy-13-deoxycarminomycin + Methanol
   enzyme: no enzyme assigned;  (EC 3.1.1)
   note: 10-carbomethoxy-13-deoxycarminomycin esterase, dnrP; natural substrates
   ids: KEGG R06685; MetaCyc RXN-14856
72. Tetrangulol <=> 8-O-Methyltetrangulol
   enzyme: no enzyme assigned
   note: natural substrates
   ids: KEGG R06651
73. Tetrangulol <=> 19-Hydroxytetrangulol
   enzyme: no enzyme assigned
   note: natural substrates
   ids: KEGG R06653
74. Rabelomycin <=> 11-Deoxylandomycinone
   enzyme: no enzyme assigned
   note: bifunctional oxygenase-reductase, lndM2; natural substrates, polymer
   ids: KEGG R09346
75. Nonaketamide tricyclic intermediate <=> Pretetramid
   enzyme: no enzyme assigned
   note: natural substrates, generic
   ids: KEGG R09196
76. Octaketide bicyclic intermediate + NADPH + H+ <=> (S)-Chiral alcohol + NADP+
   enzyme:  (EC 1.1.1)
   note: natural substrates, generic
   ids: KEGG R09306
77. Octaketide bicyclic intermediate + NADPH + H+ <=> (R)-Chiral alcohol + NADP+
   enzyme:  (EC 1.1.1)
   note: natural substrates, generic
   ids: KEGG R09309
78. deoxynogalonate + O2 = nogalonate + H2O
   enzyme: deoxynogalonate monooxygenase (EC 1.13.12.22)
   note: cofactor-independent monooxygenase, snoaB; natural substrates
   ids: KEGG R09327; MetaCyc RXN-16270; BRENDA BR51205
79. UWM6 <=> 2,3-Dehydro-UWM6 + H2O
   enzyme:  (EC 4.2.1); no enzyme assigned
   note: natural substrates
   ids: KEGG R09342; MetaCyc RXN-11981
80. UWM6 <=> Rabelomycin
   enzyme: no enzyme assigned
   note: natural substrates
   ids: KEGG R09341
81. Jadomycin A <=> Jadomycin B
   enzyme:  (EC 2.4.1)
   note: alpha-L-digitoxosyltransferase   incomplete reaction (the L-digitoxose donor is unclear.); natural substrates
   ids: KEGG R06670
82. tetracenomycin F2 = tetracenomycin F1 + H2O
   enzyme: tetracenomycin F2 cyclase (EC 4.2.1.154)
   note: natural substrates
   ids: KEGG R06699; MetaCyc RXN-15056; BRENDA BR51058
83. epsilon-Rhodomycin T + H2O <=> 15-Demethoxy-epsilon-rhodomycin + Methanol
   enzyme: aclacinomycin methylesterase (EC 3.1.1.95)
   note: natural substrates
   ids: KEGG R09337
84. 13-dihydrodaunorubicin + NADPH + H+ + O2 = daunorubicin + NADP+ + 2 H2O
   enzyme: 13-deoxydaunorubicin hydroxylase (EC 1.14.13.181)
   note: natural substrates
   ids: KEGG R06689; MetaCyc RXN-14830; BRENDA BR50585
85. 4-hydroxy-6-methylpretetramide + NADPH + H+ + O2 = 4-de(dimethylamino)-4-oxoanhydrotetracycline + NADP+ + H2O
   enzyme: 4-hydroxy-6-methylpretetramide 12a-monooxygenase (EC 1.14.13.233)
   note: following after R05463; natural substrates
   ids: KEGG R05462; MetaCyc RXN-17980; BRENDA BR51808
86. Nogalaviketone + NADPH + H+ <=> Nogalavinone + NADP+
   enzyme:  (EC 1.1.1)
   note: C7-ketoreductase, snoaF; natural substrates
   ids: KEGG R09329
87. aclacinomycin N + O2 = aclacinomycin A + H2O2
   enzyme: aclacinomycin-N oxidase (EC 1.1.3.45)
   note: natural substrates
   ids: KEGG R09334; MetaCyc RXN-14689; BRENDA BR50598
88. 10-Carboxy-13-deoxycarminomycin <=> 13-Deoxycarminomycin + CO2
   enzyme:  (EC 4.1.1); no enzyme assigned
   note: 10-carbomethoxy-13-deoxycarminomycin esterase, dnrP; natural substrates
   ids: KEGG R06686; MetaCyc RXN-14827
89. 8-O-Methyltetrangulol <=> 19-Hydroxy-8-O-methyltetrangulol
   enzyme: no enzyme assigned
   note: natural substrates
   ids: KEGG R06652
90. 19-Hydroxytetrangulol <=> 19-Hydroxy-8-O-methyltetrangulol
   enzyme: no enzyme assigned
   note: natural substrates
   ids: KEGG R06654
91. 11-Deoxylandomycinone <=> Landomycin H
   enzyme: no enzyme assigned
   note: D-olivosyltransferase, lndGT2, lanGT2; natural substrates, polymer
   ids: KEGG R09347
92. (S)-Chiral alcohol <=> (S)-Hemiketal
   enzyme:  (EC SPONTANEOUS);  (EC 5.5.1)
   note: Though this reaction can occur spontaneously, initial studies suggested that ActVI-ORF3 facilitates efficient ring closure |CITS: [7929165]||CITS: [10091691]||CITS: [10805574]|.   However, a more recent study introduced the possibility that this reaction could occur within the enzyme cavity of ActVI-ORF1, where His129 would activate the hydroxyl group to attack the C-15 keto-group, thus initiating cyclization and re-generating the active amino acid residues Glu141 and His129 (See |FRAME: SCO5072-MONOMER|) |CITS: [15498668]||CITS: [Taguchi2007]|.   ; natural substrates
   ids: KEGG R09307; MetaCyc RXN1A0-6312
93. (R)-Chiral alcohol <=> (R)-Hemiketal
   enzyme: no enzyme assigned
   note: natural substrates
   ids: KEGG R09310
94. 2,3-Dehydro-UWM6 <=> Dehydrorabelomycin
   enzyme: no enzyme assigned
   note: natural substrates
   ids: KEGG R09343
95. tetracenomycin F1 + O2 = tetracenomycin D3 + H2O
   enzyme: tetracenomycin-F1 monooxygenase (EC 1.13.12.21)
   note: natural substrates
   ids: KEGG R06700; MetaCyc RXN-14695; BRENDA BR50567
96. Tetracenomycin F1 <=> Tetracenomycin F1 methylester
   enzyme: no enzyme assigned
   note: natural substrates
   ids: KEGG R06706
97. Tetracenomycin F1 <=> Decarboxytetracenomycin F1
   enzyme: no enzyme assigned
   note: natural substrates
   ids: KEGG R06707
98. Nogalavinone <=> 1-OH-Nogalamycinone
   enzyme: no enzyme assigned
   note: C1-hydroxylase, snoaL2; natural substrates
   ids: KEGG R09330
99. aclacinomycin A + O2 = aclacinomycin Y + H2O2
   enzyme: aclacinomycin-A oxidase (EC 1.3.3.14)
   note: natural substrates
   ids: KEGG R09335; MetaCyc RXN-14688; BRENDA BR50611
100. 13-deoxycarminomycin + NADPH + H+ + O2 = 13-dihydrocarminomycin + NADP+ + H2O
   enzyme: 13-deoxydaunorubicin hydroxylase (EC 1.14.13.181)
   note: natural substrates
   ids: KEGG R06691; MetaCyc RXN-16478; BRENDA BS421769
101. 19-Hydroxy-8-O-methyltetrangulol <=> PD116740
   enzyme: no enzyme assigned
   note: natural substrates
   ids: KEGG R06655
102. Landomycin H <=> 8-D-Olivosyl-landomycin
   enzyme: no enzyme assigned
   note: C11-hydroxylation, LndZ4/Z5; natural substrates
   ids: KEGG R09357
103. (S)-Hemiketal <=> (S)-DNPA + H2O
   enzyme:  (EC 4.2.1);  (EC SPONTANEOUS)
   note: This reaction can occur spontaneously.  It has been suggested that ActVI-ORF3 or ActVI-ORFA catalyze this reaction, but this has yet to be proven experimentally |CITS: [7929165]||CITS: [10091691]||CITS: [10805574]|.; natural substrates
   ids: KEGG R09308; MetaCyc RXN1A0-6314
104. (R)-Hemiketal <=> (R)-DNPA + H2O
   enzyme: no enzyme assigned
   note: natural substrates
   ids: KEGG R09311
105. Dehydrorabelomycin <=> Kinobscurinone
   enzyme: no enzyme assigned
   note: multi-step reaction; natural substrates, multi-step reaction
   ids: KEGG R06671
106. Tetracenomycin D3 <=> Tetracenomycin B3
   enzyme: no enzyme assigned
   note: Multifunctional cyclase-dehydratase-3-O-methyl transferase, tcmN; natural substrates
   ids: KEGG R06701
107. Tetracenomycin D3 <=> Tetracenomycin D3 methylester
   enzyme: no enzyme assigned
   note: natural substrates
   ids: KEGG R06709
108. Tetracenomycin D3 <=> Tetracenomycin D1
   enzyme: no enzyme assigned
   note: natural substrates
   ids: KEGG R06710
109. 8-D-Olivosyl-landomycin <=> Landomycin D
   enzyme: no enzyme assigned
   note: D-olivosyltransferase, lndGT1   iteratively acting D-olivosyltransferase, lanGT1 (also R09361); natural substrates
   ids: KEGG R09348
110. (S)-DNPA <=> 6-Deoxydihydrokalafungin
   enzyme: no enzyme assigned
   note: Enoyl reductase, actVI-ORF2+actVI-ORF4 med-ORF9+med-ORF29; natural substrates
   ids: KEGG R06695
111. Kinobscurinone <=> Stealthin C
   enzyme: no enzyme assigned
   note: amination; natural substrates
   ids: KEGG R06672
112. Tetracenomycin B3 <=> Tetracenomycin E
   enzyme: no enzyme assigned
   note: 8-o-methyltransferase, tcmO; natural substrates
   ids: KEGG R06702
113. Tetracenomycin B3 <=> Tetracenomycin B1
   enzyme: no enzyme assigned
   note: natural substrates
   ids: KEGG R06711
114. Landomycin D <=> Landomycin E
   enzyme: no enzyme assigned
   note: L-rhodinosyltransferase, lndGT4   iteratively acting L-rhodinosyltransferase, lanGT4 (also R09362); natural substrates
   ids: KEGG R09349
115. Stealthin C <=> Prekinamycin
   enzyme: no enzyme assigned
   note: natural substrates
   ids: KEGG R06673
116. Landomycin E <=> Landomycin J
   enzyme: no enzyme assigned
   note: D-olivosyltransferase, lanGT3; natural substrates
   ids: KEGG R09360
117. Prekinamycin <=> Kinamycin D
   enzyme: no enzyme assigned
   note: multi-step reaction; natural substrates, multi-step reaction
   ids: KEGG R06674
118. Landomycin J <=> Landomycin B
   enzyme: no enzyme assigned
   note: iteratively acting D-olivosyltransferase, lanGT1 (also R09348); natural substrates
   ids: KEGG R09361
119. Landomycin B <=> Landomycin A
   enzyme: no enzyme assigned
   note: iteratively acting L-rhodinosyltransferase, lanGT4 (also R09349); natural substrates
   ids: KEGG R09362
Gene names in square brackets are Swiss-Prot proteins with that EC number.